MNXR201597: reaction in the MetaNetX namespace

Reaction: 5-phosphomethyl-dUMP in DNA + ADP = 5-hydroxymethyl-dUMP in DNA + ATP
Not balanced or not checked.

The same reaction in each source database:
- Rhea 71543: 5-hydroxymethyl-dUMP in DNA + ATP = 5-phosphomethyl-dUMP in DNA + ADP + H(+)
